ATG29 (SGD:S000006087)
GO-CAM causal activity model. Organism: Saccharomyces cerevisiae S288C.

Annotated activities:
- ATG29 has SNARE binding; input VAM7; part of cellular response to nitrogen starvation [direct assay: PMID 26774783]
- ATG29 acts in protein localization to phagophore assembly site (input VAM7) [direct assay: PMID 26774783]
- ATG29 acts in macroautophagy [mutant phenotype: PMID 16289106]
- ATG29 acts in nucleophagy [mutant phenotype: PMID 22768199]
- ATG29 acts in piecemeal microautophagy of the nucleus [mutant phenotype: PMID 18701704]
- ATG29 acts in autophagy of mitochondrion [mutant phenotype: PMID 19793921]
- ATG29 acts in autophagosome assembly (part of cellular response to nitrogen starvation) [direct assay: PMID 18725539]
Other statements:
- ATG29 (located in cytoplasm) [high throughput direct assay: PMID 22842922]
- ATG29 (located in cytosol) [high throughput direct assay: PMID 26928762]
- ATG29 (located in nucleus) [high throughput direct assay: PMID 22842922]
- ATG29 (located in phagophore assembly site) [direct assay: PMID 16289106]
- ATG29 (part of Atg1/ULK1 kinase complex) [direct assay: PMID 26753620]